Kdo transfer to lipid IVA (Vibrio cholerae serogroup O1 El Tor) (MetaCyc pathway; reactions matched in BKMS-react)

1. CMP-3-deoxy-beta-D-manno-octulosonate + lipid IVA (Vibrio cholerae serogroup O1 El Tor) = alpha-Kdo-(2rarr6)-lipid IVA (Vibrio cholerae serogroup O1 El Tor) + CMP + H+
   enzyme: lipid IVA 3-deoxy-D-manno-octulosonic acid transferase (EC 2.4.99.12) [Escherichia coli K-12 waaA; Arabidopsis thaliana KDTA]
   note: natural substrates
   ids: MetaCyc RXN2G6Z-2
2. alpha-Kdo-(2rarr6)-lipid IVA (Vibrio cholerae serogroup O1 El Tor) + ATP = 4-O-phospho-alpha-Kdo-(2rarr6)-lipid IVA (Vibrio cholerae serogroup O1 El Tor) + ADP + H+
   enzyme: 3-deoxy-D-manno-octulosonic acid kinase (EC 2.7.1.166)
   note: natural substrates
   ids: MetaCyc RXN2G6Z-3
Gene names in square brackets are Swiss-Prot proteins with that EC number.